IHH mutation
KEGG variant 3549v1, Homo sapiens
Type: Loss of function
Gene: IHH  Indian hedgehog signaling molecule

Variations
  mutations; OmimVar: 600726

Networks
  HH signaling (nt06501)

Diseases
  Brachydactyly (H00482)
  Acrocapitofemoral dysplasia (H00675)

References
  Sasai N et al. Hedgehog Signal and Genetic Disorders. Front Genet 10:1103 (2019) PMID:31781166
